Pathway figure: CAMP/PKA signaling pathway in pathogenic fungi
Paper: Signaling Pathways Regulating Dimorphism in Medically Relevant Fungal Species. Uriel Ramírez-Sotelo, et al. Pathogens. 2025 Apr;14(4). PMC12030348, F4

Caption: Schematic representation of the cAMP/PKA signaling pathway in pathogenic fungi. This pathway responds to nutrient availability, particularly carbon and nitrogen sources, through G protein-coupled receptors (GPCRs) in the cell membrane. GPCR activation stimulates cyclic AMP (cAMP) production by adenylate cyclase (Cyr1), which in turn activates protein kinase A (PKA). PKA phosphorylates various effector proteins, including transcription factors, structural regulators, and enzymes, promoting key physiological responses such as morphological transition and the expression of virulence factors in fungal pathogens. In C. albicans, Ras1 and Ras2 regulate the activation of the adenylate cyclase Cyr1. The phosphodiesterase Pde1/Pde2 modulates cAMP levels, controlling PKA activity. In C. albicans, PKA activation regulates factors such as Efg1 and Nrg1, modulating the yeast-to-hyphal transition. Figure created with Biorender.com
